Organism: Homo sapiens
Source: DisGeNet, disease

Members (2):
LMAN1, MCFD2

Category: FACTOR V AND FACTOR VIII, COMBINED DEFICIENCY OF